Caption: A, scheme of the citric acid cycle and lipogenesis via ATP-citrate lyase. The scheme emphasizes (i) the reversibility of the conversion of citrate to isocitrate (ICIT) and α-ketoglutarate via aconitase and isocitrate dehydrogenase (ICDH) and (ii) the set of reactions by which carbons 4 and 5 of glutamine are used for fatty acid (FA) and sterol synthesis in some mammalian cells (red arrows). B, scheme of the catabolism of 4-hydroxy acids with at least five carbons using 4-hydroxy[3,4-13C2]nonanoate as an example (modified from Ref. ). Carbons 3 and 4 of the substrate are colored red and green, respectively, to facilitate the tracing of their fates through pathways A and B. Pathway A includes 4-phosphononanoyl-CoA. Note that the doubly labeled substrate forms acetyl-CoA, part of which is doubly labeled (M2) via pathway A and singly labeled (M1) via pathway B. Formate, derived from carbon 3 of the substrate, is formed via pathway B.
Paper: Metabolomics, Pathway Regulation, and Pathway Discovery. Guo-Fang Zhang, et al. J Biol Chem. 2011 Jul 8;286(27):23631-23635. PMC3129142, F4
Pathway figure: A, scheme of the citric acid cycle and lipogenesis via ATP-citrate lyase
